ZINC2120735
Homo sapiens, Comparative Toxicogenomics Database, MeSH C000621025

Effects on cell and tissue processes:
- ZINC2120735 results in decreased cellular metabolic process, in MCF-7 Cells (PMID 26648332)
- ZINC2120735 results in decreased cellular metabolic process, in Breast, Cell Line, Tumor (PMID 26648332)
